Ortholog: homoaconitate hydratase
KEGG ortholog K01705
Symbol: LYS4
EC: 4.2.1.36

[Reactions catalysed]
- Homoisocitrate <=> (Z)-But-1-ene-1,2,4-tricarboxylate + H2O (R04371)

[Pathways]
- Lysine biosynthesis (map00300)
- Metabolic pathways (map01100)
- Biosynthesis of secondary metabolites (map01110)
- Microbial metabolism in diverse environments (map01120)
- 2-Oxocarboxylic acid metabolism (map01210)
- Biosynthesis of amino acids (map01230)
- Peroxisome - yeast (map04149)

[Modules]
- Lysine biosynthesis, AAA pathway, 2-oxoglutarate => 2-aminoadipate => lysine (M00030)
- Lysine biosynthesis, 2-oxoglutarate => 2-oxoadipate (M00433)

[Functional classification]
- Enzymes > 4. Lyases > 4.2  Carbon-oxygen lyases > 4.2.1  Hydro-lyases > 4.2.1.36  homoaconitate hydratase
- Enzymes of 2-oxocarboxylic acid metabolism [br01601.html] > 2-Oxoacid chain elongation

[Genes in model organisms]
- Saccharomyces cerevisiae (budding yeast): LYS4
- Schizosaccharomyces pombe (fission yeast): lys2

[Cross-references]
- COG: COG1048
- GO: 0004409

[References]
- Fazius F et al. The fungal alpha-aminoadipate pathway for lysine biosynthesis requires two enzymes of the aconitase family for the isomerization of homocitrate to homoisocitrate. Mol Microbiol 86:1508-30 (2012) doi:10.1111/mmi.12076
